Ortholog: ubiquitin-small subunit ribosomal protein S27Ae
KEGG ortholog K02977
Symbol: RP-S27Ae, RPS27A, UBA80

[Pathways]
- Ribosome (map03010)
- Ubiquitin mediated proteolysis (map04120)
- Mitophagy - animal (map04137)
- Autophagy - animal (map04140)
- Parkinson disease (map05012)
- Pathways of neurodegeneration - multiple diseases (map05022)
- Shigellosis (map05131)
- Kaposi sarcoma-associated herpesvirus infection (map05167)
- Coronavirus disease - COVID-19 (map05171)

[Functional classification]
- KEGG Orthology (KO) > Brite Hierarchies > Protein families: genetic information processing > Ribosome
- KEGG Orthology (KO) > Brite Hierarchies > Protein families: genetic information processing > Ubiquitin system
- KEGG Orthology (KO) > Brite Hierarchies > Protein families: signaling and cellular processes > Exosome
- Ribosome > Ribosomal proteins > Eukaryotes > Small subunit
- Ribosome > Ribosomal proteins > Archaea > Small subunit
- Ubiquitin system > Ubiquitins and ubiquitin-like proteins > Ubiquitins
- Exosome > Exosomal proteins > Exosomal proteins of haemopoietic cells  (B-cell, T-cell, DC-cell, reticulocyte, and mast cell)
- Exosome > Exosomal proteins > Exosomal proteins of colorectal cancer cells
- Ribosomal proteins [br01610.html] > Ribosomal proteins in prokaryotes and eukaryotes

[Genes in model organisms]
- Homo sapiens (human): RPS27A
- Mus musculus (house mouse): Gm5928, Rps27a
- Drosophila melanogaster (fruit fly): RpS27A
- Caenorhabditis elegans (nematode): F34H10.1, ubl-1
- Saccharomyces cerevisiae (budding yeast): RPS31
- Arabidopsis thaliana (thale cress): AT1G23410, UBQ6, UBQ5
- Rattus norvegicus (rat): Rps27a
- Danio rerio (zebrafish): rps27a
- Schizosaccharomyces pombe (fission yeast): ubi3, ubi5
- Oryza sativa japonica (Japanese rice): 107277614, OsJ_01558, OsJ_17209

[Cross-references]
- COG: COG1998
- GO: 0022627

[References]
- Komander D. The emerging complexity of protein ubiquitination. Biochem Soc Trans 37:937-53 (2009) doi:10.1042/BST0370937
- Vladimirov SN et al. Characterization of the human small-ribosomal-subunit proteins by N-terminal and internal sequencing, and mass spectrometry. Eur J Biochem 239:144-9 (1996) PMID:8706699
